RNF144B
Type: protein
Organism: Homo sapiens
Identifier: Q7Z419
Protein name: E3 ubiquitin-protein ligase RNF144B

Curated causal relations that act on it:
- Ub:E2 (complex: E2 conjugating enzyme, Ubiquitin) up-regulates the activity of RNF144B by ubiquitination.
  Evidence (PMID 34199813; Homo sapiens): The ubiquitination process is mediated sequentially by three classes of enzymes consisting of a Ub-activating enzyme E1, a Ub-conjugating enzyme E2, and a Ub ligase E3. Ub is first activated by E1 in an adenosine 5′-triphosphate (ATP)-dependent manner t